Curated chemical-gene interactions, Comparative Toxicogenomics Database (part 1 of 14)
Organism: Mus musculus

The compound results in increased expression of mRNA:
- Aacs, Aasdhppt, Abcb8, Abcc3, Abcc4, Abcg8, Abhd11, Abhd14a, Abhd2, Abhd3, Ablim3, Acaca, Acad10, Acat1, Acbd4, Acbd5, Acer2, Acer3, Ackr2, Acot10, Acot13, Acot5, Acp2, Acsm3, Actr6, Acyp2, Adamts15, Adck2, Adck5, Adcy6, Add3, Adgra3, Adgrv1, Adh7, Adhfe1, Adprs, Adra1a, Adra2a, Adrm1, Adsl, Afg3l1, Afg3l2, Agl, Agpat2, Ahsa1, Aifm2, Akap1, Alg14, Alg5, Alkbh3, Als2, Als2cl, Amn, Amotl2, Anapc16, Anapc5, Anapc7, Ano6, Anpep, Anxa5, Ap1m1, Ap3s1, Ap3s2, Ap4m1, Apex1, Aptx, Aqp7, Ar, Arap2, Arfip1, Arhgap11a, Arhgap23, Arhgap27, Arhgap9, Arhgef3, Arl4a, Arl8b, Armc9, Arpp19, Arsa, As3mt, Asap1, Asb13, Asb17, Asic5, Aspa, Atad3a, Atg12, Atox1, Atp10d, Atp2a2, Atp5if1, Atp5me, Atp6v0a2, Atp9a, Atp9b, Atrn, Azin1, B3gat3, Bace1, Bach2, Bag2, Bag4, Baiap2l1, Banf1, Baz1b, Bbox1, Bckdk, Bcl10, Bcl2l13, Bcs1l, Bhlhb9, Bicd2, Birc5, Blmh, Blvrb, Bmp1, Bmper, Bmpr1a, Bnip3l, Bola3, Bpgm, Brd3, Bri3bp, Brix1, Bscl2, Bsg, Btbd10, Btf3l4, Btg1, Bub1b, Bysl, C1qtnf3, Cacybp, Calcoco1, Caln1, Calr3, Camk2d, Camkk2, Capn10, Caprin1, Ca14, Ca2, Casp8, Catsper2, Cavin2, Cbfa2t3, Cblb, Cbr1, Ccdc28a (PMID 18301758)
- Ccdc77, Ccm2, Ccn2, Ccnb1, Ccnd3, Ccng2, Cd14, Cd2bp2, Cd9, Cdc27, Cdc34, Cdc42bpa, Cdc42bpg, Cdca7, Cdca8, Cdk16, Cdk2, Cdk3, Cdk5rap1, Cdkl2, Cdt1, Cebpb, Celf2, Cenpa, Cenpv, Cep55, Cept1, Cert1, Cgnl1, Cgref1, Chchd10, Chchd3, Chchd4, Chchd5, Chchd6, Chdh, Chkb, Chordc1, Ciao3, Cisd1, Cisd3, Ckap2, Cklf, Clcn3, Clpb, Clstn3, Ift38, Cmas, Cmtm3, Cnih4, Cnmd, Cnnm4, Cntrl, Coasy, Cog4, Commd5, Comtd1, Copb1, Cops6, Copz2, Coq3, Coq5, Coq6, Cotl1, Cox17, Cox6a1, Cox7a1, Cox7c, Cox8a, Cpeb2, Cpne2, Cpne5, Cpne8, Cpsf4l, Creg1, Creld2, Crip2, Cs, Csf2rb, Csrp2, Csrp3, Cst3, Ctf1, Ctnnal1, Ctps1, Ctps2, Ctsd, Ctse, Ctsf, Cux1, Cyp17a1, Cyp2c38, Cyp4f15, D16Ertd472e, D9Wsu90e, Dab1, Dag1, Dapk2, Dbf4, Dcaf12l1, Dcaf5, Dcbld2, Dcp1a, Dctn4, Dcun1d3, Dcun1d4, Ddah1, Ddb2, Ddx1, Ddx28, Ddx51, Ddx56, Defb1, Dennd2b, Det1, Dgkd, Dgkh, Dhrs7b, Dio1, Dip2c, Dlst, Dnai1, Dnaja1, Dnaja3, Dnajb1, Dnajc15, Dnajc2, Dnajc28, Dnajc9, Dnase1, Dnase2b, Dnlz, Dnmbp, Dop1b, Dot1l, Dpp7, Dpp8, Dpy19l3, Dtnb, Dtymk, Dusp22, Dusp3, Dut, Dync1li1, Dync2i2, Dynll1, Dynlrb1, E2f3, E2f8, Ebpl (PMID 18301758)
- Eef1e1, Efl1, Efna5, Efnb1, Egln3, Ehd4, Ehmt1, Ei24, Eif1, Eif2b3, Eif3m, Eif4ebp1, Eif5, Elavl1, Elovl7, Elp4, Elp6, Emc8, Emp2, Enpp4, Entpd2, Epb41, Eps8, Erc1, Erc2, Esrrg, Esyt3, Etnk1, Ets2, Ewsr1, Exd1, Exo1, Exoc6b, Exosc2, Exosc6, Exosc8, F3, Fabp5, Farsb, Fas, Fbf1, Fbxl17, Fbxo10, Fbxo30, Fbxo31, Fbxw5, Ffar4, Fgf21, Fgfr2, Fip1l1, Fkbp4, Fkbp5, Flacc1, Flot2, Fmo4, Foxp2, Frrs1, Fscn1, Fundc2, Fxn, Fzd7, Gaa, Gale, Galnt1, Galnt2, Ganc, Gas2l3, Gata6, Gatad2a, Gatb, Gda, Gemin2, Ghitm, Gipc1, Gla, Glg1, Glo1, Glp1r, Glrx, Gmds, Gmfg, Gna12, Gnai1, Gngt1, Golm1, Golm2, Gosr1, Gpat4, Gpatch4, Gpi1, Gpr15, Gramd2b, Grhl1, Grina, Grk6, Grn, Grwd1, Gse1, Gsr, Gtf2f1, Gtf2h5, Gtf2ird1, Gtf3c1, Guf1, Guk1, Gyg1, Gzf1, H2-DMa, H3c15, Hacd1, Hacd2, Hacd3, Hao2, Haus4, Hccs, Hcfc1r1, Hddc3, Hebp2, Hectd1, Herc1, Hibch, Hic2, Hip1r, Hipk2, Hmgb2, Hmgb3, Hmmr, Hook1, Hopx, Hpdl, Hsd17b7, Hsp90ab1, Hspa1a, Hspa1l, Hspa4l, Hspb6, Htr2b, Htra3, Hunk, Hyal1, Hyal2, Hycc1, Ibtk, Icam2, Icmt, Id1, Idh3a, Idua, Ifnar2, Ifngr1 (PMID 18301758)
- Ifngr2, Igfbp2, Igsf11, Igsf5, Il15ra, Il17rc, Il1r1, Hacl2, Immt, Impa2, Ing4, Inhbe, Inpp1, Ip6k2, Ipo5, Irak1, Irak2, Irs1, Itga6, Jagn1, Josd1, Kat8, Kbtbd11, Kcnh3, Kctd2, Kdm2b, Kdm5c, Kdsr, Khdrbs3, Kif16b, Kif1b, Klb, Klf11, Klhl24, Klhl26, Klhl7, Kmt5a, Kmt5c, Knstrn, Kpnb1, Krt23, Kyat1, Kyat3, Lamc1, Lancl2, Large1, Lars1, Las1l, Lbh, Lbp, Lepr, Leprotl1, Lgals4, Lgals6, Lima1, Lims2, Lipa, Lipg, Llgl2, Lnpk, Lpgat1, Lrfn3, Lrp1b, Lrp4, Lrp6, Lrrc20, Lrrc39, Lrrc51, Lrrc59, Lrrfip2, Lsm1, Lsm3, Lsm4, LTO1, Luc7l, Lyar, Mab21l2, Mal2, Man2b2, Manba, Maoa, Map1lc3a, Map1lc3b, Map3k13, Map4k4, Map7, Map7d1, Mapk1ip1, Marveld3, Mbd3, Mbd6, Mbl1, Mboat7, Mbtps2, Mccc2, Mdfic, Mdn1, Med12l, Med22, Mef2d, Met, Mettl27, Mfge8, Mfn2, Mfsd2a, Micu1, Mief2, Mir16-2, Mkln1, Mmd, Mnd1, Morc4, Mospd2, Mpdu1, Mpp1, Mpp7, Mrap, Mrpl13, Mrpl17, Mrpl21, Mrpl36, Mrpl40, Mrpl45, Mrpl54, Mrps28, Mrps9, Msl2, Msrb2, Mtap, Mtch2, Mterf4, Mthfr, Mthfs, Mtmr1, Mtmr4, Mtnr1a, Mtor, Mtus1, Mtx1, Mvp, Myadm, Mybbp1a, Mycl, Myd88, Myh14, Myo1c, Myo1d, Myo5b, Myom1, Myom2 (PMID 18301758)
- Hemk2, Naa20, Naa35, Naa80, Nab1, Nabp2, Nadk, Nagk, Ncapg2, Ncbp2, Nceh1, Nck2, Ndufa3, Ndufa5, Ndufb3, Ndufc1, Nectin2, Nedd4l, Nek1, Nek7, Nelfcd, Nenf, Neurl2, Nfe2l1, Nfia, Nifk, Nipa1, Nme1, Nmnat1, Noct, Nol11, Nol3, Nop58, Nol7, Nhp2, Nop10, Nolc1, Nop56, Notch1, Npnt, Nptn, Nr1d1, Nr2f2, Nr4a2, Nrip1, Nrp1, Nrp2, Nsmce1, Nsmf, Nt5dc1, Nt5dc2, Nubp1, Nudt18, Nudt5, Nudt6, Nup62, Nup93, Nxph1, Odc1, Olig1, Optn, Orc5, Ormdl3, Osbpl5, Ostf1, Otop1, Otud1, Otud7b, Oxnad1, P2ry1, P2ry14, P4ha1, Pabpc4, Pafah2, Palld, Palmd, Pank2, Paqr9, Parp1, Parp6, Pawr, Pbk, Pcdh17, Pcsk5, Pcyt1a, Pdcd5, Pde4d, Pde7a, Pde7b, Pdgfrl, Pdlim5, Pdpk1, Pdxk, Pdzrn3, Peg3, Perp, Pex1, Pex13, Pfdn4, Pfkfb1, Pgam1, Pgap6, Pgd, Pgs1, Phb1, Phb2, Phc2, Picalm, Pigl, Pigo, Pigp, Pigq, Pigx, Pigyl, Pip5k1b, Pisd, Pitpnm1, Pkp2, Plaa, Plaat3, Plcb1, Plcb4, Plce1, Plekha8, Plin4, Plk2, Plod1, Plpp2, Pmf1, Pnkd, Pnldc1, Poc1b, Pole3, Pole4, Polr1b, Polr1f, Polr3gl, Polr3h, Pomt1, Ppcdc, Ppic, Ppid, Ppih, Ppil1, Ppm1m, Ppp1r14b, Ppp1r15b, Ppp1r3g, Ppp2r1b, Ppp2r2a (PMID 18301758)
- Ppp2r3a, Ppwd1, Prex2, Prkaa2, Prkci, Prmt3, Prpf31, Prrg4, Psap, Psat1, Psma6, Psmb2, Psmc3ip, Psmc4, Psmd11, Psmd3, Psmf1, Psph, Ptbp2, Ptdss1, Ptges2, Ptgfr, Ptgfrn, Ptk2, Ptp4a2, Ptp4a3, Ptpn1, Ptpn4, Ptpn6, Ptprs, Ptrh2, Pttg1, Pum3, Pus7, Pwp2, Qpctl, Qrsl1, Qtrt2, Rab11a, Rab11fip2, Rab12, Rab1b, Rab30, Rab34, Rab3d, Rabgap1, Rad1, Rad18, Rad23a, Rad23b, Rad51d, Raet1a, Rai14, Ralgps2, Ranbp9, Rangap1, Rapgef5, Rarb, Rarres1, Rassf3, Rbpms, Rcan2, Rcan3, Rcc1, Reep3, Reep5, Rere, Rfc2, Rfc4, Rfk, Rfx4, Rhbdd2, Rhbdd3, Rhob, Rhobtb1, Rhoc, Rhog, Rhpn2, Rims2, Rin2, Riok2, Rnaseh2a, Rnf10, Rnf121, Rnf125, Rnf126, Rnf186, Rogdi, Rpa1, Rpa3, Rpf2, Rpl14, Rpl22, Rpp40, Rps21, Rreb1, Rrm2, Rrs1, Rsad1, Rsbn1, Rtn4ip1, Rusc1, Rusc2, Rwdd4a, S100a13, Sacm1l, Samm50, Sap30, Sav1, Sbds, Sbno2, Scamp5, Scn4b, Scnn1g, Scyl2, Sdc1, Sdcbp2, Sec61a2, Selenoi, Sema5b, Serhl, Serinc2, Serpinb6b, Setd4, Setd5, Sf3b5, Sfxn1, Sgcb, Sgcg, Sgms1, Sgta, Sh3bgrl2, Sh3bgrl3, Sh3bp5l, Shcbp1, Shprh, Siah1b, Siah2, Sipa1l1, Sirt5, Skp1, Slc12a7, Slc16a1, Slc16a11, Slc16a13, Slc16a5, Slc16a7, Slc25a17, Slc25a22, Slc25a26 (PMID 18301758)
- Slc25a32, Slc25a37, Slc35a3, Slc35b4, Slc35f2, Slc35g1, Slc39a5, Slc44a1, Slc44a3, Slc45a3, Slc45a4, Slc4a4, Slc5a6, Slc6a16, Slc6a4, Slc6a9, Slc9a8, Slk, Smap1, Smcp, Smg5, Smpd2, Smpdl3a, Sms, Smyd1, Smyd4, Smyd5, Snap29, Snord22, Snrpg, Sntb1, Snx10, Sp3, Spag4, Spg7, Spon2, Spsb4, Sptlc1, Srd5a3, Srsf3, Ssc4d, Ssh2, St3gal2, St3gal5, St6galnac2, Stam2, Stat5a, Stau1, Stau2, Stip1, Stk16, Stk17b, Stk24, Stk39, Stk40, Stom, Stx17, Stx2, Suclg1, Suclg2, Sumf2, Sumo2, Sun2, Suox, Supt3, Suv39h1, Syap1, Synj2, Synpo, Szrd1, Tacc2, Taldo1, Tango2, Tarbp2, Tars1, Tbc1d20, Tbc1d4, Tbl1xr1, Tbrg4, Tdp2, Tec, Tenm3, Tex12, Tfam, Tgds, Tgm2, Thap12, Thoc3, Timm10, Timm22, Timm44, Timm8a1, Timm9, Tiparp, Tipin, Tjp2, Tlcd1, Tlcd4, Tln2, Tlr5, Tm2d3, Tm4sf1, Tmcc3, Tmed5, Tmem106b, Tmem11, Tmem131, Tmem165, Tmem181a, Tmem254, Tmem33, Tmem53, Tmem62, Tmem64, Tmem65, Tmem70, Tmod1, Tmtc2, Tmx2, Tomm40, Tomm7, Top2a, Topbp1, Tor1b, Tox, Tpk1, Traf4, Trak1, Tram2, Trap1, Trappc6a, Trim24, Trim37, Trim59, Trim6, Trip10, Trit1, Trmt1, Trmt10a, Trp53bp2, Trp53inp2, Trpc2, Trpm4, Trpv2, Tspan33, Tspo, Ttc3, Ttll11, Tubb4b, Tubgcp2 (PMID 18301758)
- Tusc2, Tusc3, Txndc12, Txndc5, Txnrd2, Tyw1, Uap1l1, Ubap2, Ube2c, Ube2d1, Ube2e2, Ube2f, Ube2h, Ube2v2, Ube3c, Ubfd1, Ubiad1, Ubp1, Ubqln1, Ubqln2, Ubqln4, Ubxn2a, Uchl3, Uck1, Uck2, Ugt3a1, Unc119, Unc5b, Upf3a, Upp1, Uqcr11, Usp1, Usp10, Usp20, Usp38, Usp40, Uspl1, Vac14, Vim, Vnn3, Vps13d, Vps53, Wbp1l, Wdr12, Wdr43, Wdr45, Wdr5, Wdr73, Wdr77, Wnt5a, Wrnip1, Wsb2, Wwtr1, Xdh, Lyve1, Xpo6, Xrcc3, Xrcc4, Ybx3, Ylpm1, Zbtb44, Zdhhc13, Zdhhc2, Zfand2a, Zfand5, Zfand6, Zfp28, Zfp317, Zfp36l2, Zfp386, Zfp422, Zfp423, Zfp53, Zfp64, Zfp655, Zfp672, Zfp91, Zfyve16, Zkscan17, Zmynd12, Zmynd19, Znhit3, Zw10, Zwilch, Zwint (PMID 18301758)
- Aaas, Aadat, Abcb7, Abcg1, Abhd10, Abhd15, Abhd5, Abi2, Accs, Acsf2, Acsf3, Acss1, Actn4, Adam11, Adat2, Add1, Adgrg1, Agtpbp1, Alad, Alg1, Alg11, Amhr2, Amz2, Angpt2, Ankrd13b, Ankrd40, Anp32a, Anp32b, Anp32e, Aox1, Apba3, Aplp1, Apoo, Appl1, Aqp2, Aqr, Arfgef1, Arhgap10, Arhgap22, Arhgap44, Arhgap8, Arhgef2, Arih1, Armcx4, Armcx5, Asap2, Asns, Atat1, Atg5, Atp1b3, Atp6v1c1, Atp6v1h, Atpaf2, Atpsckmt, Auh, Bcap29, Bckdhb, Bcl2a1b, Bcl7c, Bcl9, Bex3, Bex4, Bik, Bok, Bpnt1, Brca2, Hgh1, Btbd1, Btf3, Bud23, C1qbp, Capn5, Capns1, Casz1, Cbr3, Ccdc122, Ccdc171, Ccdc34, Ccdc47, Coa3, Ccdc90b, Ccdc91, Ccl2, Cct2, Cct5, Cct6b, Cd1d2, Cd83, Cdc123, Cdc34b, Cdcp1, Cdk2ap1, Cdkn1c, Cebpz, Cenpf, Cenpm, Cenpp, Cenpt, Cenpw, Cep192, Cep70, Cerk, Ces2b, Chaf1b, Chil3, Chmp4c, Chst14, Chuk, Ciao2a, Ciao2b, Ciapin1, Cinp, Clec14a, Clec4a2, Clec4b1, Clmn, Cln6, Clock, Cmpk1, Cmtm4, Cnpy4, Coa5, Col4a2, Commd8, Copg2os2, Cops3, Cops5, Coq2, Coq7, Coq8a, Coq8b, Coq9, Cox15, Cox16, Cox18, Cox19, Cox6b1, Cpeb1, Cpm, Cracr2b, Crtap, Cse1l, Cstf1, Ctbp1, Ctc1, Ctla2a, Ctla2b, Cyb5r1, Cyb5rl, D9Ertd338e (PMID 23811191)
- Dcaf4, Dcdc2a, Dck, Dclre1c, Ddhd1, Ddn, Dennd10, Dennd4a, Denr, Desi2, Dhrs13, Dhrs9, Dhx32, Dhx35, Dis3, Dld, Dmrt2, Dnaaf4, Dnajc11, Dnttip2, Dock6, Dph6, Dpy30, Dus2, Dusp2, Dusp4, Dync1li2, E2f1, E2f6, Eaf1, Eaf2, Ears2, Eef1akmt1, Eef1g, Efnb2, Eftud2, Egr2, Eid2, Eif1ax, Eif2s1, Eif2s2, Eif2s3x, Eif3j1, Eif3k, Eif4a2, Eif4h, Elac2, Emc3, Emg1, Enpp3, Epb41l1, Epdr1, Eps8l2, Erdr1x, Erh, Esm1, Evi5l, Evpl, Exoc4, Fam107b, Fam171a1, Fam185a, Fam222b, Fam89a, Fam98a, Fcf1, Fcmr, Fdx2, Fem1c, Fez2, Fkbp9, Fmnl2, Foxm1, Fxr1, Fzd6, Gabrg1, Galnt15, Garin5a, Gatad1, Gemin5, Get4, Gfm1, Gins1, Gins2, Gjc1, Gk2, Glipr1, Gnb1, Gng5, Gnl3, Gpat3, Gpc3, Gpn2, Gprasp1, Gps1, Gramd4, Grb10, Greb1l, Grk3, Gsdme, Gsn, Gspt1, Gsta1, Gsta2, Gstcd, Gtf2h2, Gtpbp10, Gtse1, H19, H2bc1, H2bc12, H2bc14, H2bc26, H4c14, H4c16, H4c4, Haus1, Haus8, Hdac6, Hdhd2, Heatr6, Hikeshi, Hmga1, Hmgn2, Hp1bp3, Hps3, Hscb, Hspa4, Hspe1-ps2, Huwe1, Hycc2, Hykk, Ide, Ifi27l2b, Ifi30, Ift25, Ift70b, Ift81, Igf2bp2, Igf2bp3, Il17rb, Il17rd, Immp1l, Immp2l, Impdh1, Impg2, Inca1, Ino80c, Insc, Ip6k1 (PMID 23811191)
- Ipo4, Isca1, Isca2, Isy1, Itga8, Itk, Jazf1, Kcmf1, Kcne3, Kcnj8, Kctd12, Kctd17, Kctd9, Kif22, Kif23, Kif3a, Kif4, Klc1, Klhdc10, Klhl25, Kntc1, Kpna2, Kpna4, Krtap5-4, Krtap9-1, Krtcap3, Ksr2, Lage3, Laptm4b, Lcor, Ldaf1, Ldhal6b, Ldhb, Leng9, Lgals3bp, Lgalsl, Lhx6, Lig1, Limk1, Lman2l, Lmf2, Lnx2, Lonrf3, Lrba, Lrp11, Lysmd2, Lyve1, M6pr, Maged2, Map2k2, Map4, Mapkapk5, Marchf2, Marchf5, Marchf6, Marcks, Marco, Mark3, Mast2, Mat2b, Mcam, Mcts1, Saxo6, Med11, Med18, Mest, Metap1, Mgst2, Mid2, Mif, Mindy1, Miox, Mlec, Mlkl, Mmachc, Mmgt1, Mogat2, Mpc1, Mprip, Mpzl1, Mrpl10, Mrpl11, Mrpl20, Mrpl46, Mrpl47, Mrpl49, Mrps10, Mrps33, Mrps5, Mrrf, Ms4a7, Msh2, Mterf2, Mthfd1l, Mtmr11, Mtpap, Mtrex, Mtx2, Mtx3, Mvb12b, Myl4, Naa50, Ncapd2, Nucleolin, Ncoa7, Ncor1, Ndc1, Ndfip2, Ndor1, Ndufa10, Ndufa12, Ndufaf2, Ndufaf7, Ndufb7, Ndufs1, Nedd8, Nhp2, Niban2, Nipa2, Nipal3, Nkiras1, Nlrp12, Nmb, Nme4, Nmt1, Nnt, Nop16, Nop2, Nop58, Npb, Npdc1, Npm1, Nsun6, Nt5c3, Nudt13, Nudt16, Nudt21, Nup155, Nup50, Nupr2, Nus1, Nxt1, Obsl1, Ociad1, Ogdh, Oip5, Olfml2b, Or5k8, Osbpl7, Osgin2 (PMID 23811191)
- Osmr, Otud3, Otud6b, Oxa1l, Pacrgl, Paip2, Pak1, Pakap, Pam16, Pcbp2, Pcsk6, Pde4a, Pde6d, Pdha1, Pdhx, Pdzk1ip1, Pex11b, Pgls, Phf13, Phf19, Phlda3, Piezo1, Pigu, Pik3c2g, Pir, Pkmyt1, Pkp3, Plekha1, Plekha4, Plin5, Pno1, Pnpt1, Poc1a, Polr2c, Polr2e, Polr2f, Postn, Pphln1, Ppm1k, Ppp1r3d, Ppp2r3d, Prelid1, Prelid2, Prim2, Prkra, Prmt1, Prmt2, Proca1, Prom1, Prpf4b, Prpsap2, Prrg2, Psmc3, Psmd12, Psmd2, Psmd5, Psmd6, Psmd7, Psmd9, Psme4, Psmg2, Psrc1, Ptcd3, Ptpmt1, Pus10, Pwwp4b, Pygb, Pyroxd2, Rab11fip5, Raet1b, Ralgds, Raly, Ranbp2, Rap1b, Rbbp7, Rcbtb1, Reep4, Rhod, Riok3, Rit1, Rnaseh1, Rnf24, Rnf4, Rnf7, Rnmt, Robo3, Rpl24, Rpl29, Rpl31, Rpl7l1, Rps19, Rps4l, Rps8, Rpsa, Rrm2b, Rrp36, Rtn3, Rxrg, S100a4, S100a6, S100a9, Sap130, Sap18, Scamp3, Sccpdh, Scgb3a2, Scn10a, Sdad1, Sdhaf2, Sdr39u1, Seh1l, Senp5, Serpina7, Serpinb1c, Serpinb6a, Serpinb6c, Sesn2, Setd7, Sgsm2, Sh3tc1, Siae, Sirpa, Sirpb1a, Siva1, Slc18a1, Slc18b1, Slc22a15, Slc22a21, Slc25a13, Slc39a9, Slc41a3, Slc48a1, SLC52A1, Slc5a3, Slc8b1, Slc9a6, Smpd3, Smyd2, Snhg11, Snhg14, Snrnp25, Sp3os, Spaca4, Spast, Spata24, Spg21, Srsf6, Srsf9, Ssna1, Ssx2ip (PMID 23811191)
- Stoml2, Strap, Stt3b, Sult2a7, Supt6, Svbp, Syce2, Syt12, Taf1d, Taf9, Tagln, Tapt1, Tardbp, Tatdn2, Tax1bp1, Tbc1d25, Tbc1d30, Tbc1d31, Tc2n, Tceal8, Tcf19, Tcp1, Tcp1-ps1, Tctn1, Tdrkh, Tead2, Tent4b, Tfe3, Tgfa, Tgif2, Thnsl2, Thoc5, Thoc7, Timm13, Tlr1, Tmem120a, Tmem140, Tmem164, Tmem167, Tmem184a, Tmem186, Tmpo, Tmsb10, Tnfaip3, Tnk2, Tom1, Tpm1, Tpm2, Traip, Trappc4, Trim2, Trmt10c, Trmt13, Trmt5, Trnau1ap, Trp53i13, Tsc1, Tsc22d1, Tspan17, Ttc27, Ttc39a, Tuba1a, Tubb4a, Twf2, Tyms, Tyms-ps, U2af1, Uba3, Ube2b, Ube2i, Ube2t, Ube2u, Ube3d, Ubtd2, Ubxn1, Uchl4, Ugt2b34, Unc13a, Unc13b, Unc93a, Uqcrfs1, Usp4, Utp4, Uxt, Vangl1, Vezt, Vps37b, Vps41, Vps45, Vti1b, Vwa3b, Vwa8, Wdr18, Wdr55, Wdr81, Wrap53, Xlr3c, Xlr4b, Xrn2, Yars2, Ybey, Yjefn3, Ykt6, Ywhab, Ywhaq, Chchd2l2, Zc3h12d, Zc3h13, Zdhhc16, Zfp106, Zfp426, Zfp449, Zfp521, Zfp618, Zfp704, Zfp706, Zfp770, Zfp810, Zfyve27, Zmat1, Zmynd10, Znhit6, Zranb3 (PMID 23811191)
- A1bg, Abca17, Acad12, Acnat2, Acot6, Acsbg1, Acta2, Adad1, Adam18, Adam5, Adamts9, Adcy1, Adcy2, Adprhl1, Aff2, Ago4, Ahsa2, Airn, Ak5, Akap3, Akap6, Akap7, Akr1b7, Akr1c21, Akr1cl, Aldh1a2, Alox12, Alox12b, Alpk3, Amph, Amz1, Ankmy1, Apln, Appbp2, Arhgdig, Arhgef9, Arpp21, Asb4, Asrgl1, Astn1, Atp6v0a4, Atp6v1c2, Auts2, Avpr2, Baiap2l2, Bfsp2, Bhlhe22, Bicdl1, Brsk2, Bst1, Btbd16, Btbd35f1, Cables1, Cadps, Calb2, Ca12, Cartpt, Catsper3, Cfap263, Ccdc120, Ccdc83, Cckar, Ccl25, Ccl8, Ccr1, Ccr7, Cd2, Cd209b, Cd226, Cdc25b, Cdc42ep5, Cdca7l, Cdh10, Cdk5r1, Cdkl3, Cdsn, Cenph, Cenpk, Cep112, Cep72, Cfap144, Cfap52, Chek1, Chi3l1, Chrng, Cimip2b, Cldn19, Clec16a, Clic5, Cltrn, Cma1, Cnnm1, Cntn1, Col12a1, Col19a1, Col2a1, Col6a2, Col6a5, Col8a2, Corin, Crb3, Crem, Crisp2, Crls1, Cryge, Cst9, Ctnna3, Ctnnd2, Cxcl15, Cyfip2, Cym, Cyp2b13, Cyp2j13, Cyp4a12a, Cyp4f39, D1Pas1, D7Ertd443e, Dcc, Dcdc2c, Dclk1, Dctn5, Ddit4l, Def6, Dhcr24, Dip2b, Dlg4, Dmac2l, Dmkn, Dmtn, Dnah11, Dnah6, Dnm3, Dntt, Dok4, Drc7, Dscc1, Dsel, Dsn1, Dtl, Dusp21, Dusp8, Ebf1, Eci3, Efcab10, Elavl2, Elmod1, Emb, Endou, Enho, Enox1 (PMID 20813756)
- Epb41l4a, Ephb2, Ercc6l, Eya4, Fa2h, Fabp12, Fam110c, Siral2, Fam50b, Sack1b, Fanca, Fbxw14, Fcgbp, Fgf6, Fgfrl1, Fignl1, Fitm1, Fitm2, Fjx1, Flrt3, Foxc1, Foxc2, Foxl2, Fry, Fsd1l, Fsip2, Ftl2-ps, Fut9, Fzd3, Gabrb2, Gabrd, Gdap1, Gdpd1, Ggct, Ghrl, Gins4, Gipc2, Glod5, Gnal, Gnao1, Gng3, Gpr26, Gpr27, Gpr37l1, Gprc5b, Gramd1b, Grhl2, Gria1, Gria4, Grin2a, Grin2b, Grm5, Gtf2a1l, H1f3, H1f9, H2-T13, H2-Oa, Haus6, Hells, Hes3, Hilpda, Hjv, Hk1, Hoxa11, Hoxc6, Hpcal4, Hr, Hsf5, Icosl, Igbp1b, Igh-VX24, Iglv1, Igsf9, Ikzf2, Il12rb2, Il18rap, Inha, Insl6, Drc11, Irak1bp1, Irak3, Irx5, Itgae, Jph3, Kat6b, Kbtbd12, Kcnd2, Kcnk10, Kcns1, Kif14, Kif20b, Kif3c, Kif5c, Kirrel1, Lclat1, Lef1, Lgi1, Lgi3, Limch1, Lmo1, Lnx1, Lonrf2, Lrp8, Lrr1, Lrrc18, Lrrc24, Lrrc34, Lrrc4b, Lrrcc1, Lrriq1, Lrriq3, Lrrk2, Ly6g6e, Map1a, Map3k7cl, Map9, Marchf3, Mast4, Mbp, Mcoln2, Mcrip2, Mctp1, Megf9, Meox2, Micos10, Miga1, Mlf1, Mllt11, Mlx, Mmadhc, Mmp11, Mms22l, Msi2, Mybl1, Mybpc1, Mycbpap, Myh1, Myh8, Myot, Nat8l, Ncam1, Ncapg, Ncaph, Neat1, Neto2, Nexmif, Nipal2, Nnat, Nova1, Nrarp (PMID 20813756)
- Nrcam, Nt5c1b, Nt5c3b, Nt5e, Nudt11, Nupr1, Obox1, Odf1, Olfml2a, Opalin, Ophn1, Or6c205, P3h4, Pabpc2, Palb2, Papln, Papolb, Parp8, Pcdh10, Pcdhb16, Pde1b, Pdpn, Pdyn, Pfkp, Pgam2, Pgc, Phip, Pi16, Pick1, Pim1, Pknox2, Pkp1, Pla2g2c, Pla2g4f, Plat, Plbd1, Plcd4, Ppbp, Ppfia2, Ppm1h, Ppp1r17, Ppp3cc, Prkca, Prss28, Prss58, Psma8, Ptger3, Ptges, Ptpdc1, Ptpn22, Ptprt, Ptprz1, Rab42, Rad54b, Radil, Ranbp17, Rap1gap, Rasl2-9, Rassf9, Rbmx2, Rdh11, Reg1, Reg3g, Resp18, Rflnb, Rftn2, Rnf122, Rnf157, Rnf180, Rsph1, Rspo3, Rtkn2, Rtl3, S100a5, Sacs, Scin, Scml4, Scn3b, Secisbp2l, Sectm1b, Septin6, Serpinb12, Serpinb1a, Serpinb1b, Sestd1, Sfmbt2, SGO2, Sh3pxd2b, Sidt1, Six1, Ska1, Slc13a2, Slc14a2, Slc17a7, Slc22a13, Slc22a29, Slc25a27, Slc27a6, Slc28a3, Slc34a2, Slc38a1, Slc51b, Slc5a9, Slc9a7, Slc9b1, Slco1a6, Slco1c1, Slpi, Smarca1, Smgc, Sncaip, Sox11, Sp6, Spag6, Spata18, Spata19, Spata4, Spata7, Spock1, Sptlc3, Srgap1, Ssxb1, Stfa3, Strip2, Stxbp1, Suv39h2, Sv2c, Sybu, Sync, Syngr4, Syp, Syt13, Syt14, Sytl4, Tac1, Taf9b, Tbx4, Tcfl5, Tdpoz1, Tdrd5, Tekt1, Thbs4, Timp1, Tinag, Tmeff1, Tmem134, Tmem150c, Tmem237, Tmprss12, Tmprss2 (PMID 20813756)
- Tnnc1, Trarg1, Trib3, Trpc7, Trpm6, Trpv5, Tspan1, Tspan8, Tsx, Ttc9b, Ttn, Tuba8, Tubb2b, Tubb6, Twist1, Txk, Ubash3a, Ubd, Unc80, Vash2, Vgll2, Vil1, Vmn1r42, Vps13a, Vwa2, Wdr93, Xist, Zfp14, Zfp474, Zfp629, Zfp663, Zfp667, Zfp711, Zfp811, Zfp846, Zpbp, Zswim3 (PMID 20813756)
- Aadac, Abca1, Abcb1a, Abcb1b, Abcb6, Abcg2, Abhd1, Abhd17a, Abhd4, Abhd6, Ablim1, Acaa1b, Acad11, Acot12, Acot3, Acox2, Acyp1, Adgrd1, Adh1, Adh4, Ahnak, Aig1, Akr1b8, Akr1c12, Akr1c13, Aldoc, Amacr, Amy2a5, Ang, Anxa13, Anxa7, Aplnr, Apoa2, Aqp3, Areg, Arl2, Arl2bp, Arl5a, Arsg, Ate1, Atl3, B4galt6, Bche, Bcl2l15, Bco2, Bet1, Bfar, Bphl, C1qtnf12, Cadm1, Calcrl, Carhsp1, Casp9, Cat, Cbr4, Ccs, Cda, Cdyl, Cel, Cela1, Cela2a, Cela3b, Ces1e, CES2, Chchd2, Chmp1b, Chn2, Chrna2, Cidec, Cln8, Clu, Clybl, Cmbl, Cnot6l, Coa3, Coq4, Cpa1, Cpa2, Cpb1, Cpeb4, Cpn1, Cpox, Creb3l3, Cry2, Csad, Cst6, Ctnnbl1, Ctrb1, Ctrc, Ctrl, Cul4b, Cycs, Cyp27a1, Cyp2c23, Cyp2c65, Cyp2d22, Cyp4a31, Cyp4b1, Cyp4f13, Cytip, D7Wsu130e, Dbp, Dcakd, Ddhd2, Def8, Depdc7, Deptor, Derl1, Dgat2, Dhfr, Dhrs3, Dhrs4, Dhrs7, Dnaja2, Dnajc19, Dnase2a, Dock9, Dolk, Dram2, Dynll2, Echdc1, Echdc2, Eeig1, Ehf, Elmod3, Emc9, Emp1, Eno3, Ensa, Epas1, Hlf, Epb41l5, Ercc8, Ergic2, Ermp1, Etfa, Etfb, Etfdh, Etfrf1, Ethe1, Fah, Fbxl3, Fbxo21, Fbxo6, Fcgrt, Fdx1, Fech, Fgf1, Fgfbp1, Fgl2, Fhdc1 (PMID 17426115)
- Fhip2a, Flvcr2, Fmo5, Foxp1, Frk, Fuca2, Fut8, G0s2, G6pc1, Galk1, Gbe1, Gclc, Gcnt2, Gjb1, Gjc2, Glul, Glyat, Gmfb, Gng11, Got2, Gp2, Gpcpd1, Gsta3, Gstk1, Gstm4, Gstm7, Gstt2, Gstz1, Gt(ROSA)26Sor, H2-Q10, H6pd, Hacl1, Hbp1, Higd1a, Hjurp, Hnf4g, Homer2, Hpn, Hsd17b11, Hsd17b8, Hsd3b3, Hsdl2, Hyi, Idh1, Ifit3, Igdcc4, Igf2r, Impa1, Ireb2, Isoc1, Itsn2, Klf10, Klf15, Klhl2, Krt12, Lactb2, Lamb3, Leprot, Lin7c, Lipa, Lipe, Lmbrd1, Lonp2, Lpcat3, Lpin2, Lrpprc, Man1a, Mapk6, Mapk8, Mapre2, Mapre3, Mcm7, Mcoln1, Mea1, Med9, Mepce, Mettl9, Mgst1, Mlycd, Kdg4, Mrps6, Mt1, Mt2, Mtarc1, Mtfr1, Mtmr6, N4bp2l1, Nat8f1, Nat8f2, Nat8f5, Ncald, Ndrg1, Ndrg2, Ndufs4, Nek3, Nit2, Nkain1, Nln, Nmu, Nr0b2, Nr1d2, Nr1h4, Nr1i2, Nr1i3, Nr2c1, Nrg4, Nsmce3, Nudt1, Nudt7, Nudt9, Oplah, Osbpl11, Oxr1, Oxsr1, Pank1, Pank3, Paqr7, Parl, Pbld1, Pck1, Pcsk4, Pcyox1, Pdgfrb, Pdk1, Pdk3, Pebp1, Pecr, Peds1, Per3, Pex14, Pex16, Pex3, Pex5, Pfkfb3, Pfkl, Pfn2, Pgm2, Pgrmc2, Phospho1, Phykpl, Pi4k2b, Pim3, Pla2g6, Plek2, Plekhb1, Plekhh1, Plekho2, Pllp, Plscr1, Plscr2 (PMID 17426115)
- Pmaip1, Pmm1, Pmm2, Pnlip, Pnliprp1, Pnpla2, Pnpla8, Polg2, Por, Pot1a, Ppcs, Ppfibp2, Ppm1a, Ppm1b, Ppp2r2d, Ppp2r5c, Prcp, Prkag2, Prodh2, Prss2, Prune1, Ptdss2, Ptgr2, Ptpa, Pvr, Pxmp4, Qdpr, Qpct, Rab43, Rab9, Rabgef1, Rap2c, Reg3a, Retreg1, Rev1, Rgn, Rhbdf1, Rhot1, Rnase1, Rnd2, Rnf13, Rnf26, Rp2, Rpia, Ddi2, Rtn4, S100g, Sar1b, Scap, Scarb2, Scd2, Scp2, Sec14l2, Sgk1, Sgk2, Siah1a, Slc20a2, Slc22a3, Slc22a5, Slc23a1, Slc23a2, Slc25a10, Slc25a23, Slc25a30, Slc25a33, Slc25a39, Slc25a4, Slc25a42, Slc25a46, Slc26a2, Slc35b3, Slc35f5, Slc41a2, Slc47a1, Slc6a3, Slit2, Snrk, Snx14, Spc25, Spry2, Sptlc2, Srebf1, Srr, St3gal6, Stard5, Strbp, Stxbp6, Sulf2, Sult1d1, Suz12, Sycn, Tbc1d15, Tcf23, Tef, Tff2, Tfpi2, Tgoln1, Them4, Thumpd3, Tie1, Tinagl1, Tm4sf4, Tmed10, Tmem135, Tmem183a, Tmem192, Tmem205, Tmem41b, Tmem82, Tmem98, Tmt1b, Tmtc4, Tomm70a, Tor1a, Tpmt, Tprkb, Trio, Trub2, Tsc22d3, Ttc39b, Txnip, Tymp, Tysnd1, Ugt1a6a, Ugt2b5, Urod, Usp3, Uxs1, Vav3, Vldlr, Vps26a, Vwa1, Wee1, Wipi2, Xiap, Xylb, Yaf2, Yes1, Ypel5, Zfp160, Zfp574, Zftraf1, Znrf2, Zranb1, Zswim7 (PMID 17426115)
- Aass, Adamts1, Adrb2, Aebp2, Aff4, Akap12, Apbb3, Apoa4, Apoa5, Arhgef7, Asl, Atf3, Atl2, Atp1b1, Baiap2, Bcam, Bcl2l1, Bcl3, Bcl6, Bclaf1, Bhlhe40, Bmal1, Bmp2k, Brd4, Btg2, Btg3, Camk2b, Carmil1, Cbx2, Ccl6, Ccnf, Ccnl1, Cd93, Cdc45, Cdk7, Cebpd, Chd1, Chka, Cirbp, Clca1, Clcf1, Cldn14, Clpx, Col4a1, Colec12, Crcp, Cry1, Crybg1, Ctsl, Cyp3a13, Ddi2, Ddit4, Dst, Dusp1, Efhd2, Egln2, Eif1a, Eif3c, Ell2, Epha2, Eppk1, Fh1, Fn1, Fndc4, Fos, Foxo1, Frmd4b, Gdf15, Gfra1, Gja1, Gja4, Gnl2, Got1, Gpt2, H1f0, H1f2, Hamp2, Hcst, Herpud1, Hmox1, Hnrnpdl, Hs6st1, Hsf1, Hspb8, Ifna1, Inhbb, Insig2, Irs2, Itih3, Itpk1, Ivns1abp, Jak2, Jun, Jund, Kdelr2, Klf2, Klf3, Klf4, Klf6, Klf9, Lcn2, Ldb3, Litaf, Lmo4, Lpin1, Lrg1, Lypd1, Mafb, Map3k5, Map3k6, Mbd1, Pcm1, Midn, Mocs1, Mrpl38, Ncdn, Nfil3, Nhlh1, Nnmt, Nrbf2, Nt5c2, Ntng1, Nucks1, Nudt4, Or52z1, Orm2, Orm3, Paip1, Parp16, Pcmt1, Per1, Pfkfb2, Pik3r1, Pla2g12a, Plk3, Plpp1, Pnrc1, Ppp1r3c, Ppp2ca, Pramel6, Srgn, Ptpn2, Rad17, Rapgef4, Rbbp8, Rbm3, Rcan1, Rgs16, Ripk4, Rlim, Rnf103 (PMID 18445702)
- Rnf19a, Rnf32, Rpl35, Rps20, Rptn, S100a8, Saa1, Sat1, Sbk1, Scaf8, Scara5, Sdc4, Sds, Sdsl, Sec14l4, Sec22b, Serinc3, Serpina3a, Serpina3k, Serpina3m, Serpina3n, Sfpq, Skil, Slc20a1, Slc25a15, Slc25a25, Slc25a51, Slc30a1, Slc38a2, Slc39a14, Slc3a2, Slc43a3, Slc7a2, Sox9, Spic, Stat3, Syncrip, Syt11, Syvn1, Tab2, Tat, Tbc1d8, Tbrg1, Tdo2, Tfap2a, Tfrc, Thbd, Thbs1, Thrsp, Timp3, Tle3, Tlk2, Tmco4, Tnfrsf1b, Tomm20, Trib1, Trip13, Trp53inp1, Tspan4, Ube2g2, Ulk1, Upp2, Vcam1, Yrdc, Zbtb16, Zfp36, Zfp612 (PMID 18445702)
- Aco2, Acot9, Acsl3, Agpat3, Akr1c18, Aldh9a1, Asf1b, Aspm, Atr, Aurka, Brca1, Ccna2, Ccnb2, Ccng1, Cdc20, Cdc25c, Cdca3, Cdca5, Cenpe, Chaf1a, Chtf18, Cpt1b, Cul7, Cyp39a1, Cyp51, Ect2, Fads1, Fancl, Fbp2, Gal3st1, Gnpat, Gpx4, Gpx7, Hat1, Hmgn1, Hsd17b12, Impact, Incenp, Kif20a, Mad2l1, Mapk13, Mat2a, Mcm2, Mcm3, Mcm4, Mcm5, Mcm8, Meig1, Mki67, Mogat1, Mre11a, Mtm1, Mvd, Nap1l1, Nbn, Nek2, Nmt2, Nqo1, Nudt12, Nuf2, Nusap1, Orc3, Orc6, Osbpl3, Pafah1b2, Pbx1, Pdss1, Pla2g7, Plcl2, Plk1, Pmvk, Pold2, Pole, Pole2, Prc1, Prim1, Prkdc, Pycr2, Racgap1, Rad51, Rbl1, Rbp1, Rfc3, Rpa2, Rrm1, Ruvbl1, Sgo1, Smc2, Smc4, Smo, Spag5, Stmn1, Tacc3, Tfdp1, Thnsl1, Timeless, Tor3a, Uhrf1, Vegfb (PMID 17950772)
- Acaa2, Acot2, Actg1, Actr2, Aldh1a1, Aldh1a7, Aldh3a2, Aldoa, Anxa2, Aplp2, Atp6v1a, Atxn10, Capn2, Cd164, Cdkn2a, Cdkn2b, Cdv3, Ces1g, CES3, Cox7a2l, Cpox, Cstb, Ctnna1, D17H6S56E-5, Ddt, Dmpk, Esd, Fabp1, Fabp2, Gas2, Gnas, Grhpr, H3f3b, Hagh, Hprt1, Htatip2, Inmt, Itgb1, Krt18, Krt8, Lmna, Mdh2, Ndufb10, Net1, Pcbp1, Plin2, Psmd8, Ptp4a1, Ran, Reep6, Rhou, Rnf11, S100a11, Serinc1, Snx3, Sptan1, Sptbn1, Srxn1, Sycp3, Tkt, Ube2n, Vcl, Vdac3, Vps35, Ywhag, Ywhah (PMID 16221962)
- Abcd3, Acaa1a, Acadl, Acot7, Acox1, Acsl5, Cct3, Cct6a, Cct7, Cpt2, Cyp3a11, Dnajb2, Ech1, Eci2, Eif3e, Elovl2, Ephx1, Ephx2, Fkbp1a, Fmo1, Grpel1, Grpel2, Hadh, Hadhb, Hsd17b4, Hsp90aa1, Hspa1b, Hspb1, Hspd1, Hspe1, Msmo1, Mttp, Pctp, Pex11a, Pex19, Psma1, Psma2, Psma3, Psma4, Psma5, Psma7, Psmb1, Psmb3, Psmb4, Psmb5, Psmb6, Psmb7, Psmc6, Psmd14, Psmd4, Psme1, Slc27a4, Sod2, Tbca, Tufm, Ube2k, Ugdh, Usp14 (PMID 15375163)
- Agt, Ap2a2, Atf4, Brd2, Ccl17, Cdkn1a, Cxcl14, Dlat, Fem1b, Fus, Gadd45a, Gadd45g, Gpx2, H2ac23, Hbegf, Hk2, Hk3, Ifrd1, Kctd6, Mcm6, Myocd, Nfe2l2, Nfkbia, Nppb, Nr4a3, Ramp3, Rbm39, Scarb1, Sorbs1, Sox4, Sphk1, Srsf7, Thrap3, Zbtb20, Zfp207 (PMID 16985257)
- Anapc1, Asb6, Atg7, Bap1, Brap, Dcun1d2, Dnajb12, Dnajb4, Eif2ak1, Fbxo24, Fbxo4, Fkbp10, Hspa14, Hspa8, Hspa9, Idh2, Marchf8, Ppif, Psmd1, Psmd13, Rffl, Rnf138, Rnf144a, Senp2, Socs3, Stub1, Ttc9, Tulp4, Ube2l6, Ube2s, Ube4b, Ubr7, Urm1, Usp22, Usp5 (PMID 21318169)
- Acaa1a, Acadm, Acot1, Chpt1, Cox6b2, Crat, Cyp2b10, Cyp2b9, Cyp4a12b, Cyp4a14, Decr1, Dhcr7, Eci1, Ehhadh, Entpd5, Fabp4, Gpam, Hmgcs1, Hsd17b10, Lgals1, Lpl, Mgll, Mgst3, Ndufab1, Nsdhl, Pltp, Rad51b, Raet1e, Rdh16, Retsat, S100a10, Slc27a1, Sqle, Vnn1 (PMID 11798191)
- Abca4, Alpl, Cd8b1, Hpgd, Hsph1, Ltb4r1, Magea9, Map4k1, Nfkbie, Raet1c, Scgb1b27, Slc1a4, Slc44a4, Sprr2d, Stil, Tgoln2, Tuba3b, Twist2 (PMID 20059764)
- Apobec1, Arrdc3, B3gnt5, Chac1, Cryzl1, Eps15, Klhl22, Ldlr, Llgl1, Mapk4, Slc68a1, Mid1ip1, Purg, Rad50, Rad51c, Slc25a34, Stard4, Tinf2 (PMID 25270620)
- Acads, Acadvl, Acot8, Angptl4, Cd36, Cpl2, Crot, Decr2, Elovl3, Fads2, Gk, Gpd1, Gpd2, Hadha, Pdk4 (PMID 16357043)
- Abcd2, Acsl1, Cyb5b, Fasn, Fdps, Fpgs, Idi1, Sigmar1, Tmem147, Tubb2a, Tubb3, Tubb5 (PMID 15302862)
- Akap8, Ccnd1, Cd24a, Ces1d, Cidea, Cyp4a10, Gadd45b, Igfbp1, Maf, Map3k7 (PMID 12727805)
- Cpt1a, Cyp2c39, Cyp8b1, Dgat1, Fdft1, Hmgcl, Me1, Sc5d, Slc25a20, Slc27a2 (PMID 15777286)
- Acacb, Acsl4, Bnip3, Dbi, Hif1a, Insig1, Lgals3, Ly6d, Serpine1 (PMID 17118139)
- Actc1, Gata4, Mef2c, Myh2, Myl2, Nkx2-5, Nppa, Tead3 (PMID 17951219)
- Acat2, C4a, Cdkn3, Cyp51, Gstt3, Psmb9 (PMID 18467677)
- Ky, Cdk1, Cdk4, Ptpn6, Myc (PMID 16377806)
- Atp5mf, Ces2c, Cyp7a1, Lss (PMID 20936131)
- Cxcl1, Egr1, Fosb, Junb (PMID 8764118)
- Adipor2, Adrb3, Ucp1 (PMID 16306350)
- Cd63, Enc1, Entpd1 (PMID 17690133)
- Flg, Ivl, Loricrin (PMID 10951269)
- Abcb4, Hmgcs2 (PMID 12381268)
- Bad, Maff (PMID 15618236)
- Ces3a, Tsku (PMID 19850644)
- CYP4A1, CYP4A3 (PMID 8700121)
- Elovl5, Elovl6 (PMID 16790840)
- Hoxb7, Hoxc5 (PMID 32534105)
- Ugt1a1, Ugt1a6a (PMID 17151188)
- Acot4 (PMID 16141203)
- Adipoq (PMID 20558911)
- CYP4A2 (PMID 10787435)
- Fabp3 (PMID 15833283)
- Gys2 (PMID 17437057)
- Il1b (PMID 19176532)
- Il1rn (PMID 17321000)
- Nr1h3 (PMID 25949234)
- Ppara (PMID 16297877)
- Ppargc1a (PMID 17275789)
- Ptgs2 (PMID 9013627)
- Scd1 (PMID 12782154)
- Ucp2 (PMID 11056218)
- Ucp3 (PMID 10342807)

The compound results in decreased expression of mRNA:
- A1bg, Aars1, Abca2, Abca6, Abca8b, Abhd14b, Abhd8, Acat3, Acy1, Adamts7, Adgrf1, Adprh, Adra1b, Afap1, Agmat, Ahr, Ak3, Akirin1, Alcam, Aldh16a1, Aldh1b1, Amdhd1, Amdhd2, Amelx, Amy2a5, Ang4, Ank3, Ankrd23, Ankrd37, Ankrd9, Anks4b, Apc2, Apol7a, Apol7c, Apol9a, Apon, Arfgap3, Arhgef10l, Arhgef19, Atad5, Atg13, Atosa, Atp1b1, Atp8b1, Atxn7l3, B3gnt2, Baiap2, Bbs4, Bcl6, Bcorl1, Bhlhe40, Bnip2, Brca1, Cables2, Carmil1, Cbs, Ccl9, Ccm2l, Cdc37l1, Cdc42ep4, Cdca2, Cdk19, Cdk5rap3, Cenatac, Cenpl, Cert1, Ces2f, Cfhr1, Cfhr2, Cfp, Chac2, Chd7, Chd9, Chst13, Cited2, Clec2d, Cntrl, Col15a1, Col27a1, Coq10b, Coro7, Cpb2, Cpd, Cped1, Cpn2, Cps1, Cpxm1, Cryl1, Crym, Csf1, Csrnp1, Cth, Ctsz, Cxcl11, Cxcl14, Cyb561, Cyb5r3, Cyp26a1, Cyp2b13, Cyp2u1, Cyp4f18, D16Ertd472e, Daam1, Dact1, Dbt, Dcaf12l2, Ddx19b, Ddx25, Ddx42, Dgat2, Dgcr2, Dhdds, Dhfr, Dido1, Dio1, Dleu2, Dll1, Dna2, Dnaja1, Dnaja1-ps, Dnaja4, Dpyd, Dr1, Dsg1c, Dst, Dusp14, Edem1, Edem2, Eef2k, Efhd2, Eme2, Enho, Enpp1, Enpp2, Erap1, Ero1b, Eva1a, Fam13a, Fam161a, Fam20c, Fbll1, Fbxo34, Fgl1, Flywch2, Fmo2, Fn3k, Folr2, Frmd4b, Frmd8, Fuca2 (PMID 23811191)
- Gabbr2, Gapdhs, Gas1, Gas6, Gba2, Gbf1, Gbp11, Gbp3, Gcc1, Gcnt2, Gdf2, Gldc, Gls2, Gmppa, Gmppb, Gorasp2, Got1, Gpat2, Gpr108, Gpr155, Gpr162, Gpt2, Gramd1c, Grb2, Gsdmd, Gse1, Gtf2ird2, Gtpbp4, Ngb, Gzmd, H13, H1f4, H2bc21, H2-T13, H2-T10, H2-T22, Haao, Habp4, Hacd4, Haghl, Havcr1, Hcn3, Hdhd3, Herpud1, Hexim2, Hif3a, Hlf, Hmgn5, Hnf4a, Hpd, Hs6st1, Hyal1, Ido2, Ier2, Ifi27, Ifi44, Ifit1, Ifit3, Igsf8, Ikbke, Il13ra1, Ildr2, Inf2, Ing5, Inhbe, Inpp5f, Insig1, Iqcc, Isg15, Itga1, Itih5, Ivd, Izumo4, Jade1, Jade2, Jaml, Junb, Kalrn, Klhl13, Klk1, Klk1b3, Klk1b4, Klk1b5, Kng2, Krit1, L3mbtl2, Lce1b, Lce1l, Ldlr, Lgals8, Lgr5, Lhx1, Lman1, Lratd2, Lrg1, Lrig3, Lrit2, Lrrc28, Lrtm1, Ltb4r1, Ly6a, Lztfl1, Lzts3, Macrod1, Mad1l1, Magt1, Manf, Mapt, Mast3, Mbd1, Mbnl1, Me2, Med13, Met, Mfhas1, Mfsd1, Mia, Mier1, Mindy2, Mis12, Mitf, Mmd2, Mme, Mrgprg, Msl1, Mtf1, Mtfp1, Mx2, Mylk, Myo1e, Myom3, N4bp2l1, Naglu, Ncam1, Ndufaf4, Nek3, Neu1, Neurog2, Nkd1, Nmral1, Noct, Nostrin, Notum, Npr2, Nr1h4, Nrn1, Nrp1, Nrtn, Nrxn1, Nsd3, Nt5c (PMID 23811191)
- Ntn3, Ntrk2, Nuak2, Nudt22, Nxpe2, Oas1a, Oas1c, Oas1f, Odad3, Ogfrl1, Onecut2, Or14j3, Or1j13, Or4c110, Or51a43, Or52b3, Or52n2c, Or5h19, Or9s14, Orai1, Os9, Ostc, Otub2, P2ry2, Pak6, Pcdha6, Pcp4l1, Pde4dip, Pde9a, Pdk1, Pdlim4, Pdxp, Pemt, Per1, Phkg2, Pif1, Pim2, Pinx1, Pip4k2b, Pitx3, Pkd1, Pkdcc, Pknox1, Plcl1, Plekha5, Plekha8, Plekhf1, Plekhg5, Plekhh3, Plk3, Plk5, Pnpla3, Pnpla5, Pnpla6, Pold4, Ppm1l, Ppp1r15b, Ppp1r3b, Ppp2r5e, Ppp4r3a, Prdx4, Prelp, Prps2, Prr16, Ptk2b, Ptms, Qsox1, Rab20, Rab23, Rab3a, Rab3ip, Rab4b, Rabep2, Raf1, Ranbp3l, Rap2a, Rassf8, Rbfox2, Rbm47, Rdh18-ps, Rdm1, Rec8, Rgs12, Rhebl1, Rhot2, Ripk1, Rmdn2, Rnase4, Rnf170, Rpn1, Rrp1b, Rrp9, Rsad2, Rtp4, S1pr5, Sall4, Scarb1, Scfd1, Sdr9c7, Sec22c, Sec23b, Sec24d, Sec61a1, Serp1, Serpina10, Serpina3l-ps, Sertad1, Sertad3, Setd1b, Sgsm1, Sh2d3c, Sh3pxd2a, Shb, Shroom1, Sik1, Ski, Slc11a2, Slc13a4, Slc16a10, Slc17a1, Slc17a4, Slc22a26, Slc23a1, Slc25a15, Slc25a19, Slc25a25, Slc25a29, Slc26a6, Slc2a4, Slc2a8, Slc33a1, Slc35b1, Slc35e2, Slc38a2, Slc38a3, Slc39a14, Slc41a2, Slc46a3, Slc4a9, Slc51b, Slc6a13, Slc6a6, Slco2b1, Smoc1, Smoc2, Snora24, Snx21, Spata13, Spata2l, Spcs3 (PMID 23811191)

Compound: pirinixic acid (MeSH C006253)
